Left side:
- N-(5Z,8Z,11Z,14Z)-eicosatetraenoyl-taurine [N-arachidonoyltaurine(1−)]: CHEBI:132060; formula C22H36NO4S, charge -1; SMILES CCCCC/C=C\C/C=C\C/C=C\C/C=C\CCCC(=O)NCCS(=O)(=O)[O-]
- O2 [dioxygen]: CHEBI:15379; formula O2, charge 0; SMILES O=O
Right side:
- N-(15S)-hydroperoxy-(5Z,8Z,11Z,13E)-eicosatetraenoyl-taurine [N-[15(S)-hydroperoxy-(5Z,8Z,11Z,13E)-icosatetraenoyl]taurine(1−)]: CHEBI:132062; formula C22H36NO6S, charge -1; SMILES CCCCC[C@@H](/C=C/C=C\C/C=C\C/C=C\CCCC(=O)NCCS(=O)(=O)[O-])OO
Reaction SMILES (left to right): CCCCC/C=C\C/C=C\C/C=C\C/C=C\CCCC(=O)NCCS(=O)(=O)[O-].O=O>>CCCCC[C@@H](/C=C/C=C\C/C=C\C/C=C\CCCC(=O)NCCS(=O)(=O)[O-])OO
Status: approved, chemically balanced.

Enzymes curated in Swiss-Prot (12 proteins, 7 organisms):
- Homo sapiens (Human): ALOX15B, Polyunsaturated fatty acid lipoxygenase ALOX15B (O15296; physiological direction left-to-right; experimental; PMID:18311922); ALOX15, Polyunsaturated fatty acid lipoxygenase ALOX15 (P16050; physiological direction left-to-right; by similarity); ALOX12, Polyunsaturated fatty acid lipoxygenase ALOX12 (P18054; physiological direction left-to-right; experimental; PMID:18311922)
- Oryctolagus cuniculus (Rabbit): ALOX15, Polyunsaturated fatty acid lipoxygenase ALOX15 (P12530; physiological direction left-to-right; experimental; PMID:18311922)
- Bos taurus (Bovine): ALOX15, Polyunsaturated fatty acid lipoxygenase ALOX15 (P27479; physiological direction left-to-right; by similarity)
- Mus musculus (Mouse): Alox15, Polyunsaturated fatty acid lipoxygenase ALOX15 (P39654; physiological direction left-to-right; by similarity); Alox12, Polyunsaturated fatty acid lipoxygenase ALOX12 (P39655; physiological direction left-to-right; by similarity)
- Pongo abelii (Sumatran orangutan) (Pongo pygmaeus abelii): ALOX15, Polyunsaturated fatty acid lipoxygenase ALOX15 (Q5RBE8; physiological direction left-to-right; by similarity)
- Rattus norvegicus (Rat): Alox12, Polyunsaturated fatty acid lipoxygenase ALOX12 (F1LQ70; physiological direction left-to-right; by similarity); Alox15, Polyunsaturated fatty acid lipoxygenase ALOX15 (Q02759; physiological direction left-to-right; by similarity); Alox15b, Polyunsaturated fatty acid lipoxygenase ALOX15B (Q8K4F2; physiological direction left-to-right; by similarity)
- Sus scrofa (Pig): ALOX15, Polyunsaturated fatty acid lipoxygenase ALOX15 (P16469; physiological direction left-to-right; by similarity)

Literature: PMID:18311922

These participants make up RHEA:50156: N-(5Z,8Z,11Z,14Z)-eicosatetraenoyl-taurine + O2 = N-(15S)-hydroperoxy-(5Z,8Z,11Z,13E)-eicosatetraenoyl-taurine
